Text mining of the figure suggests these Mus musculus genes: Bmp10, Bmpr2, Smad4

Caption: BMP9/10 are ligands of the ALK1-Endoglin receptor complex and activate the Smad pathway in endothelial cells. BMP9/10 bind to a heterotetrameric complex composed of two type I receptors (ALK1) and two type II receptors (BMPR2, ActR2A, or ActR2B). Endoglin is a co-receptor of this complex and enhances signaling. Following ligand binding, receptors are phosphorylated and propagate signal through R-Smad 1, 5, 8 phosphorylation. The R-Smads then associate with Smad4 to regulate target gene transcription in the nucleus.
Paper: Emerging roles of BMP9 and BMP10 in hereditary hemorrhagic telangiectasia. Emmanuelle Tillet, et al. Front Genet. 2014;5:456. PMC4288046, F1
Pathway figure: BMP9/10 are ligands of the ALK1-Endoglin receptor complex and activate the Smad pathway in endothelial cells
